An enzyme

[Reaction]
* L-asparagine + 2-oxoglutarate + O2 = (2S,3S)-3-hydroxyasparagine + succinate + CO2

[Reactions in KEGG]
* L-Asparagine + 2-Oxoglutarate + Oxygen <=> (2S,3S)-3-Hydroxyasparagine + Succinate + CO2 (R10446)

[Substrates]
* L-asparagine; 2-oxoglutarate; O2

[Products]
* (2S,3S)-3-hydroxyasparagine; succinate; CO2

This enzyme is L-asparagine hydroxylase.
EC 1.14.11.39
Class: Oxidoreductases > Acting on paired donors, with incorporation or reduction of molecular oxygen > With 2-oxoglutarate as one donor, and incorporation of one atom of oxygen into each donor
Systematic name: L-asparagine,2-oxoglutarate:oxygen oxidoreductase (3-hydroxylating)
Also called: L-asparagine 3-hydroxylase; AsnO

[Comment]
* Requires Fe2+. The enzyme is only able to hydroxylate free L-asparagine. It is not active toward D-asparagine. The beta-hydroxylated asparagine produced is incorporated at position 9 of the calcium-dependent antibiotic (CDA), an 11-residue non-ribosomally synthesized acidic lipopeptide lactone.

[Orthologs]
* L-asparagine oxygenase (asnO, K18058)

[History]
* EC 1.14.11.39 created 2013

[References]
* Strieker M et al. Mechanistic and structural basis of stereospecific Cbeta-hydroxylation in calcium-dependent antibiotic, a daptomycin-type lipopeptide. ACS Chem Biol 2:187-96 (2007) PMID:17373765
